# Cell lines
Organism: Homo sapiens
Source: UniProt tissue, tissue

Members (18):
1. ARMC12, CAGE1, ERVK-6, FUBP3, GCFC2, HUWE1, IBTK, IL11RA, MACIR, MS4A7, MYO19, PLEKHO1, RNF122, SGMS2, STIL, TFDP2, TSPAN16, TXNDC17